Organism: Homo sapiens
Category: Drug Action

## Compounds and other labels in the diagram
Remifentanil

Pathway: Remifentanil Drug Metabolism Action Pathway (PW145001)